Organism: Caulobacter sp. (strain K31)

Sub-pathway: CTP from UDP
Step 2 of 2: CTP synthase, gene pyrG (Caul_2765), UniProt B0SYY1, EC 6.3.4.2
  UTP + L-glutamine + ATP + H2O = CTP + L-glutamate + ADP + phosphate + 2 H(+) [RHEA:26426]
  L-glutamine + H2O = L-glutamate + NH4(+) [RHEA:15889]
  UTP + NH4(+) + ATP = CTP + ADP + phosphate + 2 H(+) [RHEA:16597]
  Regulation: Allosterically activated by GTP, when glutamine is the substrate; GTP has no effect on the reaction when ammonia is the substrate. The allosteric effector GTP functions by stabilizing the protein conformation that binds the tetrahedral intermediate(s) formed during glutamine hydrolysis. Inhibited by the product CTP, via allosteric rather than competitive inhibition.
  Function: Catalyzes the ATP-dependent amination of UTP to CTP with either L-glutamine or ammonia as the source of nitrogen. Regulates intracellular CTP levels through interactions with the four ribonucleotide triphosphates.
  Evidence for the pathway: by sequence model

Pathway: CTP biosynthesis via de novo pathway (pyrimidine metabolism) in Caulobacter sp. (strain K31).
